# TIM12, Tim12p (Saccharomyces cerevisiae S288c)

Lipid-related gene in the LIPID MAPS Proteome Database (LMP007241). Gene ID 852388. UniProt P32830.

Synonyms: MRS5
Alternate names: Tim12p
Function: Essential component of the TIM22 complex, a complex that mediates the import and insertion of multi-pass transmembrane proteins into the mitochondrial inner membrane. The TIM22 complex forms a twin-pore translocase that uses the membrane potential as external driving force. In the TIM22 complex, it acts as a docking point for the soluble TIM9-TIM10 heterohexamer that guides the target proteins in transit through the aqueous mitochondrial intermembrane space. {ECO:0000269 PubMed:10369662, ECO:0000269 PubMed:10995434, ECO:0000269 PubMed:8663351, ECO:0000269 PubMed:9430585, ECO:0000269 PubMed:9495346}.
Similarity: Belongs to the small Tim family. {ECO:0000305}.
Subcellular Location: Mitochondrion inner membrane {ECO:0000269 PubMed:8663351, ECO:0000269 PubMed:9495346}; Peripheral membrane protein {ECO:0000269 PubMed:8663351, ECO:0000269 PubMed:9495346}.
Subunit: Component of the TIM22 complex, whose core is composed of TIM18, TIM22 and TIM54, associated with the peripheral proteins MRS5/TIM12 and the 70 kDa heterohexamer composed of TIM9 and TIM10 (or TIM8 and TIM13). Interacts directly with both the TIM22 protein and the TIM9-TIM10 heterohexamer. Interacts with multi- pass transmembrane proteins in transit. {ECO:0000269 PubMed:10648604, ECO:0000269 PubMed:12637749, ECO:0000269 PubMed:8955274, ECO:0000269 PubMed:9430585, ECO:0000269 PubMed:9495346, ECO:0000269 PubMed:9889188}.
GO function: metal ion binding (IEA); phospholipid binding (IDA)
GO process: protein import into mitochondrial inner membrane (IDA)
GO component: mitochondrial inner membrane (TAS); mitochondrial inner membrane protein insertion complex (IDA)
Domains: Mitochondrial import inner membrane translocase subunit Tim10/Tim12; Mitochondrial import inner membrane translocase subunit Tim12; Tim10/DDP family zinc finger